Regulator: L-isoprenaline
Type: chemical
Organism: Homo sapiens
Identifier: CHEBI:6257

Targets:
- L-isoprenaline (chemical) up-regulates the activity of ADRB1 by chemical activation. PMID 31160049
- L-isoprenaline (chemical) up-regulates the activity of ADRB2 by chemical activation. PMID 31160049
- L-isoprenaline (chemical) up-regulates the activity of ADRB3 by chemical activation. PMID 31160049